Organism: Mus musculus
Source: TRRUST v2
Content: regulatory links found by sentence-based text mining and checked by hand

Repressed targets (1):
- Myod1 (myogenic differentiation 1): PMID 14706073

Transcription factor: Hoxa11 (homeobox A11)
